USP10: pathway-derived functional interactions
Reactome functional interaction network. Organism: Homo sapiens.

- USP10 is functionally linked, without direction, to [same complex, shared input] ISG15, PCNA, POLH, POLI, POLK, REV1, RFC1, RFC2, RFC3, RFC4, RFC5, RPA1, RPA2, RPA3, RPS27A, UBA52, UBB, UBC.
- USP10 is functionally linked, without direction, to [same complex] CFTR, SNX3, TP53, USP13.